Organism: Homo sapiens

Regulation collected from pathway and interaction resources:
- MITF (Microphthalmia-associated transcription factor) induces transcription of [this gene product] [ExTRI, PAZAR, TFactS, DoRothEA confidence A; PMID 17105730, 19067971, 1999537]
- Binding partners, no direction known: OSTM1 [BioGRID, HINT, HPRD, IntAct; PMID 32749217, 32851177, 33961781, 35271311, 16525474]

Intercellular roles and location: intracellular, peripheral, receptor, transmembrane

Target: CLCN7
Identifier: P51798
Protein name: H(+)/Cl(-) exchange transporter 7